PPAN
Organism: Homo sapiens
Identifier: Q9NQ55
Protein name: Suppressor of SWI4 1 homolog

Regulation collected from pathway and interaction resources:
Signalling regulators without a cited paper, each acts on PPAN: ATM [SPIKE]
FOXP3 (Forkhead box protein P3) regulates transcription of PPAN [HTRIdb; PMID 20554955]
HIF1A (Hypoxia-inducible factor 1-alpha) regulates transcription of PPAN [HTRIdb; PMID 19828020]
Binding partners, no direction known: APP [HINT, InnateDB; PMID 21244100, 21832049]

Intercellular roles and location: intracellular, transmembrane